# C1y-C8x:O1a-*:C1z+C2x-C8y+C8x; C1z-C8y:O1a-*:C1y+C6a+C8y-C8x+C6a+C8y
KEGG reaction class RC02456 (atom-type changes at the reaction centre, the different atoms and the matched atoms)

Substrate-product pairs
- Phenanthrene-4-carboxylate / cis-3,4-Phenanthrenedihydrodiol-4-carboxylate

Reactions
- Phenanthrene-4-carboxylate + Oxygen + NADH + H+ <=> cis-3,4-Phenanthrenedihydrodiol-4-carboxylate + NAD+ (R09165)

Pathways
- Polycyclic aromatic hydrocarbon degradation (rn00624)
- Microbial metabolism in diverse environments (rn01120)
